# Trenbolone acetate (USP)
KEGG drug D06211
Also called: Finaplix (TN)

Properties
* Formula: C20H24O3
* Exact mass: 312.1725
* Mol weight: 312.4028

Efficacy
* Anabolic

Targets
* NR3C4 (AR)

Class
* Hormonal agent
* DG01590  Androgen receptor agonist
* DG01605  Anabolic steroid

Classification
* Drug groups > Hormonal agent > DG01590  Androgen receptor agonist > DG01605  Anabolic steroid > DG01631  Trenbolone
* Target-based classification of drugs > Nuclear receptors > Estrogen like receptors > 3-Ketosteroid receptor > NR3C4 (AR)

Comment
* veterinary medicine
* Chemical structure group: DG01631

Cross-references
* CAS: 10161-34-9
* PubChem: 47207869
* ChEBI: 192671
* LigandBox: D06211
* NIKKAJI: J15.597G
